PEX4 (SGD:S000003365)
GO-CAM causal activity model. Organism: Saccharomyces cerevisiae S288C.

Annotated activities:
- PEX4 acts in protein autoubiquitination [PMID 17452527]
- PEX4 acts in protein import into peroxisome matrix, receptor recycling (input PEX5) [PMID 17452527]
- PEX4 acts in peroxisome organization [PMID 2568633]
- PEX4 acts in protein monoubiquitination (input PEX5) [PMID 17452527]
- PEX4 acts in protein monoubiquitination (input PEX18) [PMID 24034674]
- PEX4 has protein binding; input IPA1 [PMID 29519818]
- PEX4 has ubiquitin-protein transferase activity [PMID 22085930]
- PEX4 has ubiquitin-protein transferase activity; input PEX5 [PMID 17452527]
Other statements:
- PEX4 (located in peroxisome) [PMID 1326082]